EC 3.5.2.6: beta-lactamase (BRENDA) (part 27 of 44)
Reaction: A beta-lactam + H2O = a substituted beta-amino acid

kcat (continued):
- 0.367 s-1 for cephapirin (beta-lactamase A); Staphylococcus aureus [Zygmunt 1992]
- 0.37 s-1 for cefotaxime (37°C, pH 7.0); Escherichia coli [Doi 2004]
- 0.37 s-1 for cefotaxime (D66A mutant, pH 7.4, room temperature); Escherichia coli [Leonard 2008]
- 0.37 s-1 for cefoxitin (30°C, pH 7.0, plasmid-encoded, pBC1e, beta-lactamase ACT-1); Escherichia coli [Bauvois 2005]
- 0.37 s-1 for cephalothin (mutant D120S, pH 7.0, 25°C); Stenotrophomonas maltophilia [Garrity 2004]
- 0.38 s-1 for cephalothin (D66M mutant, pH 7.4, room temperature); Escherichia coli [Leonard 2008]
- 0.4 s-1 for aztreonam; Escherichia coli [Vakulenko 1999]
- 0.4 s-1 for cefoxitin (wild-type AmpC-B2); Escherichia coli [Mammeri 2009]
- 0.4 s-1 for cephalotin (pH 7.5, 30°C); Pseudomonas aeruginosa [Borgianni 2011]
- 0.4 s-1 for ertapenem (pH 7.2, 25°C); Achromobacter sp. sallbros1 [El Salabi 2012]
- 0.4 s-1 for meropenem; Citrobacter freundii [Sekiguchi 2008]
- 0.4 s-1 for nitrocefin (30°C, pH 7.0); Acinetobacter baumannii [Heritier 2005]
- 0.4 s-1 for penicillin G (wild-type enzyme); Burkholderia pseudomallei [Keith 2005]
- 0.41 s-1 for cefotaxime (P99 beta-lactamase); Enterobacter cloacae [Kumar 2004]
- 0.41 s-1 for cefotaxime (TEM-149 mutant T182M, pH 7.0, 25°C); Klebsiella aerogenes [Perilli 2008]
- 0.41 s-1 for cefotaxime (pH 7.5, 25°C, strain P99); Enterobacter cloacae [Kumar 2004]
- 0.42 s-1 for CENTA (at 30°C); Fusobacterium nucleatum [Voha 2006]
- 0.42 s-1 for Cloxacillin (at 30°C in 50mM sodium phosphate buffer (pH 7.0)); Pseudomonas fluorescens [Michaux 2008]
- 0.43 s-1 for ampicillin (37°C, pH 7.0); Escherichia coli [Doi 2004]
- 0.43 s-1 for cefepime (D66M mutant, pH 7.4, room temperature); Escherichia coli [Leonard 2008]
- 0.43 s-1 for cefepime (TEM-149 mutant T182M, pH 7.0, 25°C); Klebsiella aerogenes [Perilli 2008]
- 0.43 s-1 for cephalothin (pH 7.5, 25°C, recombinant His-tagged mutant E164A); Klebsiella pneumoniae [Kumar 2018]
- 0.433 s-1 for carbenicillin; Aeromonas sobria [Yang 1996]
- 0.44 s-1 for cephalothin (pH 7.5, 25°C, recombinant His-tagged mutant E162A); Klebsiella pneumoniae [Kumar 2018]
- 0.45 s-1 for (6R,7R)-3-[(acetyloxy)methyl]-7-[[(2E)-2-(2-amino-1,3-thiazol-4-yl)-2-(methoxyimino)acetyl]amino]-8-oxo-5-thia-1-azabicyclo[4.2.0]oct-2-ene-2-carboxylic acid (mutant enzyme S164R); Providencia stuartii [Caporale 2004]
- 0.45 s-1 for cefotaxime (mutant enzyme S164R); Providencia stuartii [Caporale 2004]
- 0.46 s-1 for (6R,7R)-3-[(acetyloxy)methyl]-7-amino-8-oxo-5-thia-1-azabicyclo[4.2.0]oct-2-ene-2-carboxylate (pH and temperature not specified in the publication); Enterobacter cloacae [Ganta 2009]
- 0.46 s-1 for ampicillin (at 30°C in 50 mM sodium phosphate buffer (pH 7.0)); Serratia marcescens [Michaux 2008]
- 0.46 s-1 for cefazolin (in 30 mM sodium cacodylate buffer (pH 6.5) plus 0.05 mM ZnSO4); Chryseobacterium indologenes [Perilli 2006]
- 0.49 s-1 for (6R,7R)-3-[(acetyloxy)methyl]-7-[hydroxy(phenylacetyl)amino]-8-oxo-5-thia-1-azabicyclo[4.2.0]oct-2-ene-2-carboxylate (pH and temperature not specified in the publication); Enterobacter cloacae [Ganta 2009]
- 0.5 s-1 for biapenem (mutant D120S, pH 7.0, 25°C); Stenotrophomonas maltophilia [Garrity 2004]
- 0.5 s-1 for carbenicillin; Aeromonas sobria [Walsh 1996]
- 0.5 s-1 for ceftazidime (wild-type AmpC-A); Escherichia coli [Mammeri 2009]
- 0.5 s-1 for cephalothin (in 100 mM Tris-H2SO4, 300 mM K2SO4 (pH 7.0), at 30°C); Achromobacter xylosoxidans [Doi 2008]
- 0.5 s-1 for Cloxacillin (30°C, pH 7.0); Shewanella algae [Heritier 2004]
- 0.5 s-1 for piperacillin (in 100 mM Tris-H2SO4, 300 mM K2SO4 (pH 7.0), at 30°C); Achromobacter xylosoxidans [Doi 2008]
- 0.51 s-1 for Cloxacillin (wild-type enzyme); Burkholderia pseudomallei [Keith 2005]
- 0.52 s-1 for carbenicillin (at 30°C in 50mM sodium phosphate buffer (pH 7.0)); Pseudomonas fluorescens [Michaux 2008]
- 0.53 s-1 for ampicillin (at 30°C in 50mM sodium phosphate buffer (pH 7.0)); Enterobacter cloacae [Michaux 2008]
- 0.53 s-1 for benzylpenicillin (mutant enzyme D120A); Serratia marcescens [Yamaguchi 2005]
- 0.533 s-1 for benzylpenicillin; Aeromonas sobria [Walsh 1996]
- 0.54 s-1 for (6R,7Z)-7-(hydroxyimino)-3-methyl-8-oxo-5-thia-1-azabicyclo[4.2.0]oct-2-ene-2-carboxylate 5,5-dioxide (pH and temperature not specified in the publication); Enterobacter cloacae [Ganta 2009]
- 0.54 s-1 for ampicillin (wild-type enzyme); Burkholderia pseudomallei [Keith 2005]
- 0.54 s-1 for piperacillin (pH 7.0, 30°C); Aeromonas enteropelogenes [De Luca 2010]
- 0.55 s-1 for ampicillin (30°C, pH 7.0, plasmid-encoded, pBC2e, beta-lactamase MIR-1); Escherichia coli [Bauvois 2005]
- 0.55 s-1 for ampicillin (30°C, pH 7.0, plasmid-encoded, pBC3e, beta-lactamase CMY-1); Escherichia coli [Bauvois 2005]
- 0.55 s-1 for ampicillin (30°C, pH 7.0, plasmid-encoded, pBC4e, beta-lactamase CMY-2); Escherichia coli [Bauvois 2005]
- 0.55 s-1 for cefazolin (pH 7.0, 30°C); Aeromonas enteropelogenes [De Luca 2010]
- 0.55 s-1 for cefepime (D66A mutant, pH 7.4, room temperature); Escherichia coli [Leonard 2008]
- 0.55 s-1 for nitrocefin (mutant enzyme D120E); Serratia marcescens [Yamaguchi 2005]
- 0.56 s-1 for cefazolin (TEM-149 mutant T182M, pH 7.0, 25°C); Klebsiella aerogenes [Perilli 2008]
- 0.56 s-1 for cefoxitin (mutant D120C, pH 7.0, 25°C); Stenotrophomonas maltophilia [Garrity 2004]
- 0.58 s-1 for cefepime (pH 7.2, 37°C, recombinant enzyme); Aliivibrio salmonicida [Kristiansen 2015]
- 0.6 s-1 for cefepime; Escherichia coli [Vakulenko 1999]
- 0.6 s-1 for cephalothin (30°C, pH 7.0); Shewanella algae [Heritier 2004]
- 0.6 s-1 for nitrocefin (mutant enzyme W154A, 25°C, pH 7, in presence of 1.1 mM sodium bicarbonate); plasmid pGEM-T-easy [Baurin 2009]
- 0.61 s-1 for penicillin G (mutant enzyme D170N); Burkholderia pseudomallei [Keith 2005]
- 0.63 s-1 for ampicillin (pH 7.0, 30°C); Aeromonas enteropelogenes [De Luca 2010]
- 0.63 s-1 for Imipenem (mutant D120S, pH 7.0, 25°C); Stenotrophomonas maltophilia [Garrity 2004]
- 0.64 s-1 for cefepime (pH 7.0, 25°C); Serratia fonticola [Fonseca 2011]
- 0.64 s-1 for cefoxitin (30°C, pH 7.0, plasmid-encoded, pBC2e, beta-lactamase MIR-1); Escherichia coli [Bauvois 2005]
- 0.65 s-1 for ampicillin (at 30°C in 50mM sodium phosphate buffer (pH 7.0)); Pseudomonas fluorescens [Michaux 2008]
- 0.65 s-1 for cephalothin (mutant enzyme K232N); Burkholderia pseudomallei [Keith 2005]
- 0.7 s-1 for benzylpenicillin (mutant enzyme W154A, 25°C, pH 7, in presence of 50 mM sodium bicarbonate); plasmid pGEM-T-easy [Baurin 2009]
- 0.7 s-1 for cefotaxime (pH 7.5, 30°C); Pseudomonas aeruginosa [Borgianni 2011]
- 0.7 s-1 for nitrocefin (N116H/N220G mutant, 30°C, pH 6.5); Aeromonas hydrophila [Bebrone 2008]
- 0.705 s-1 for cefoperazone (pH 7.5, 25°C, recombinant His-tagged mutant E164A); Klebsiella pneumoniae [Kumar 2018]
- 0.71 s-1 for cefotaxime (D66Y mutant, pH 7.4, room temperature); Escherichia coli [Leonard 2008]
- 0.74 s-1 for cefotaxime (pH 7.0, 22°C, wild-type enzyme); plasmid pQE32Chl17 [De Wals 2009]
- 0.75 s-1 for meropenem (mutant D120S, pH 7.0, 25°C); Stenotrophomonas maltophilia [Garrity 2004]
- 0.75 s-1 for penicillin G (mutant enzyme K232N); Burkholderia pseudomallei [Keith 2005]
- 0.8 s-1 for cefoxitin (in 100 mM MES (pH 6.4)); Mycobacterium tuberculosis [Hugonnet 2007]
- 0.8 s-1 for penicillin G (pH and temperature not specified in the publication, mutant enzyme N166A/N170G); plasmid pBG66 [Brown 2009]
- 0.82 s-1 for ceftriaxone (in 100 mM MES (pH 6.4)); Mycobacterium tuberculosis [Hugonnet 2007]
- 0.86 s-1 for cephalothin (mutant enzyme D170N); Burkholderia pseudomallei [Keith 2005]
- 0.88 s-1 for cefoxitin (pH 7.0, 30°C); Aeromonas enteropelogenes [De Luca 2010]
- 0.9 s-1 for ampicillin (pH and temperature not specified in the publication, mutant enzyme N166A/N170G); plasmid pBG66 [Brown 2009]
- 0.9 s-1 for cefuroxime (pH 7.5, 30°C); Pseudomonas aeruginosa [Borgianni 2011]
- 0.9 s-1 for cephaloridine (N116H/N220G mutant, 30°C, pH 6.5); Aeromonas hydrophila [Bebrone 2008]
- 0.9 s-1 for Imipenem (N116H/N220G/K224Q mutant, 30°C, pH 6.5); Aeromonas hydrophila [Bebrone 2008]
- 0.9 s-1 for meropenem; Mycobacterium tuberculosis [Wang 2006]
- 0.9 s-1 for meropenem (at 30°C); Mycobacterium tuberculosis [Wang 2006]
- 1 s-1 for ampicillin (30°C, pH 7.0, plasmid-encoded, pBC1e, beta-lactamase ACT-1); Escherichia coli [Bauvois 2005]
- 1 s-1 for ampicillin (30°C, pH not specified in the publication); Acinetobacter bereziniae [Bonnin 2012]
- 1 s-1 for ampicillin (at 30°C in 50mM sodium phosphate buffer (pH 7.0)); Psychrobacter immobilis [Michaux 2008]
- 1 s-1 for benzylpenicillin (T157A mutant, 30°C, pH 6.5); Aeromonas hydrophila [Bebrone 2008]
- 1 s-1 for carbenicillin (in 0.01 M phosphate buffer (pH 7.0), at 25°C); Kluyvera ascorbata [Rodriguez 2007]
- 1 s-1 for cefazolin (beta-lactamase A); Staphylococcus aureus [Zygmunt 1992]
- 1 s-1 for cefepime (30°C, pH 7.0); Pseudomonas aeruginosa [Poirel 2005a]
- 1 s-1 for cefepime (37°C, pH 7.0); Escherichia coli [Doi 2004]
- 1 s-1 for ceftazidime (30°C, pH 7.0); Yersinia ruckeri [Mammeri 2006]
- 1 s-1 for ceftazidime (pH 7.5, 30°C); Pseudomonas aeruginosa [Borgianni 2011]
- 1 s-1 for cefuroxime; Escherichia coli [Viadiu 1995]
- 1 s-1 for cefuroxime (30°C, pH 7.0); Yersinia ruckeri [Mammeri 2006]
- 1 s-1 for cephalexin (pH and temperature not specified in the publication, mutant enzyme N170A); plasmid pBG66 [Brown 2009]
- 1 s-1 for cephalotin (pH 7.0, 30°C); Klebsiella pneumoniae [Lee 2011]
- 1 s-1 for meropenem (30°C, pH 7.0); Burkholderia cenocepacia [Poirel 2009]
- 1 s-1 for meropenem (above); Pectobacterium carotovorum [Stoczko 2008]
- 1 s-1 for nitrocefin (mutant enzyme W154H, 25°C, pH 7, in presence of 1.1 mM sodium bicarbonate); plasmid pGEM-T-easy [Baurin 2009]
- 1 s-1 for ticarcillin (30°C, pH 7.0); Shewanella algae [Heritier 2004]
- 1.02 s-1 for (6R,7R)-3-[(acetyloxy)methyl]-7-(formylamino)-8-oxo-5-thia-1-azabicyclo[4.2.0]oct-2-ene-2-carboxylate (pH and temperature not specified in the publication); Escherichia coli [Ganta 2009]
- 1.031 s-1 for cephalothin (pH 8.0, 30°C, recombinant wild-type enzyme); Mycolicibacterium smegmatis [Bansal 2017]
- 1.04 s-1 for Cloxacillin (mutant enzyme K232N); Burkholderia pseudomallei [Keith 2005]
- 1.1 s-1 for ampicillin; Aeromonas sobria [Walsh 1996]
- 1.1 s-1 for carbenicillin (at 25°C in 100 mM sodium phosphate (pH 7.0)); Brachyspira pilosicoli [Meziane-Cherif 2008]
- 1.1 s-1 for cefotaxime (25°C, pH 7.0); Pseudomonas aeruginosa [Castanheira 2004]
- 1.1 s-1 for cefoxitin; Mycobacterium tuberculosis [Wang 2006]
- 1.1 s-1 for cefoxitin (at 30°C); Mycobacterium tuberculosis [Wang 2006]
- 1.12 s-1 for Cloxacillin (mutant enzyme D170N); Burkholderia pseudomallei [Keith 2005]
- 1.17 s-1 for 3-([[(2R)-3-(benzylamino)-2-methyl-3-oxopropanoyl]oxy]methyl)benzoic acid (pH 7.5, 25°C); Enterobacter cloacae [Adediran 2010]
- 1.18 s-1 for cephapirin (beta-lactamase C); Staphylococcus aureus [Zygmunt 1992]
- 1.2 s-1 for (6R,7S)-3-[(3-carboxy-4-nitro-phenyl)sulfanylmethyl]-8-oxo-7-[(2-thiophen-2-ylacetyl)amino]-5-thia-1-azabicyclo-[4.2.0]-oct-2-ene-2-carboxylic acid (D66N mutant, pH 7.4, room temperature); Escherichia coli [Leonard 2008]
- 1.2 s-1 for benzylpenicillin; Aeromonas sobria [Yang 1996]
- 1.2 s-1 for Imipenem (at 30°C in 100 mM sodium phosphate buffer, pH 7.0); Klebsiella pneumoniae [Bae 2007]
- 1.23 s-1 for Oxacillin (wild-type enzyme); Burkholderia pseudomallei [Keith 2005]
- 1.25 s-1 for cephaloridine (beta-lactamase D); Staphylococcus aureus [Zygmunt 1992]
- 1.3 s-1 for ceftazidime (pH and temperature not specified in the publication); Pseudomonas luteola [Doublet 2010]
- 1.3 s-1 for cephaloridine (mutant enzyme W154F, 25°C, pH 7, in presence of 50 mM sodium bicarbonate); plasmid pGEM-T-easy [Baurin 2009]
- 1.35 s-1 for cefepime (mutant AmpC-A-S287N); Escherichia coli [Mammeri 2009]
- 1.4 s-1 for ampicillin (mutant enzyme W154A, 25°C, pH 7, in presence of 50 mM sodium bicarbonate); plasmid pGEM-T-easy [Baurin 2009]
- 1.4 s-1 for ceftazidime; Pseudomonas aeruginosa [Samuelsen 2008b]
- 1.4 s-1 for meropenem (pH 7.2, 25°C); Achromobacter sp. sallbros1 [El Salabi 2012]
- 1.4 s-1 for meropenem (pH 7.5, 37°C); Pseudomonas aeruginosa [Santella 2011]
- 1.4 s-1 for panipenem (pH 7.0, 30°C); Klebsiella pneumoniae [Docquier 2009]
- 1.42 s-1 for ampicillin (mutant enzyme K232N); Burkholderia pseudomallei [Keith 2005]
- 1.5 s-1 for (6R,7R)-3-[(acetyloxy)methyl]-7-[[(2E)-2-(2-amino-1,3-thiazol-4-yl)-2-(methoxyimino)acetyl]amino]-8-oxo-5-thia-1-azabicyclo[4.2.0]oct-2-ene-2-carboxylic acid (wild-type enzyme); Providencia stuartii [Caporale 2004]
- 1.5 s-1 for aztreonam (pH and temperature not specified in the publication); Pseudomonas luteola [Doublet 2010]
- 1.5 s-1 for benzyl [[(2S)-2-hydroxy-4-phenylbutanoyl]oxy]carbamate (pH not specified in the publication, temperature not specified in the publication); Enterobacter cloacae [Pelto 2010]
- 1.5 s-1 for benzyl [[(2S)-2-hydroxypropanoyl]oxy]carbamate (pH not specified in the publication, temperature not specified in the publication); Enterobacter cloacae [Pelto 2010]
- 1.5 s-1 for benzylpenicillin (mutant enzyme W154H, 25°C, pH 7, in presence of 1.1 mM sodium bicarbonate); plasmid pGEM-T-easy [Baurin 2009]
- 1.5 s-1 for biapenem; Aeromonas sobria [Yang 1996]
- 1.5 s-1 for cefotaxime (wild-type enzyme); Providencia stuartii [Caporale 2004]
- 1.5 s-1 for cefpirome (37°C, pH 7.0); Escherichia coli [Doi 2004]
- 1.5 s-1 for ceftazidime (30°C, pH 7.0); Burkholderia cenocepacia [Poirel 2009]
- 1.5 s-1 for piperacillin (30°C, pH 7.0); Morganella morganii subsp. morganii [Power 2006]
- 1.53 s-1 for cefotaxime (in 30 mM sodium cacodylate buffer (pH 6.5) plus 0.05 mM ZnSO4); Chryseobacterium indologenes [Perilli 2006]
- 1.53 s-1 for cefoxitin (mutant D120N, pH 7.0, 25°C); Stenotrophomonas maltophilia [Garrity 2004]
- 1.572 s-1 for cefotaxime (pH 8.0, 30°C, recombinant wild-type enzyme); Mycolicibacterium smegmatis [Bansal 2017]
- 1.6 s-1 for (6R,7R)-3-[(acetyloxy)methyl]-7-(hydroxyamino)-8-oxo-5-thia-1-azabicyclo[4.2.0]oct-2-ene-2-carboxylate (pH and temperature not specified in the publication); Enterobacter cloacae [Ganta 2009]
- 1.6 s-1 for (6R,7S)-3-[(3-carboxy-4-nitro-phenyl)sulfanylmethyl]-8-oxo-7-[(2-thiophen-2-ylacetyl)amino]-5-thia-1-azabicyclo-[4.2.0]-oct-2-ene-2-carboxylic acid (wild type, pH 7.4, room temperature); Escherichia coli [Leonard 2008]
- 1.6 s-1 for cephalothin (D66N mutant, pH 7.4, room temperature); Escherichia coli [Leonard 2008]
- 1.7 s-1 for Imipenem (pH 7.2, 25°C); Achromobacter sp. sallbros1 [El Salabi 2012]
- 1.7 s-1 for ticarcillin (30°C, pH not specified in the publication); Acinetobacter bereziniae [Bonnin 2012]
- 1.722 s-1 for ticarcillin (pH 8.0, 30°C, recombinant wild-type enzyme); Mycolicibacterium smegmatis [Bansal 2017]
- 1.77 s-1 for amoxicillin (pH 8.0, 30°C, recombinant wild-type enzyme); Mycolicibacterium smegmatis [Bansal 2017]
- 1.8 s-1 for Cloxacillin (mutant enzyme W154F, 25°C, pH 7, in presence of 50 mM sodium bicarbonate); plasmid pGEM-T-easy [Baurin 2009]
- 1.8 s-1 for ertapenem (pH 7.5, 37°C); Pseudomonas aeruginosa [Santella 2011]
- 1.81 s-1 for (6R,7R)-3-[(acetyloxy)methyl]-8-oxo-7-[(thiophen-2-ylacetyl)amino]-5-thia-1-azabicyclo[4.2.0]oct-2-ene-2-carboxylate (pH and temperature not specified in the publication); Escherichia coli [Ganta 2009]
- 1.82 s-1 for cephapirin (beta-lactamase B); Staphylococcus aureus [Zygmunt 1992]
- 1.825 s-1 for ceftriaxone (pH 8.0, 30°C, recombinant wild-type enzyme); Mycolicibacterium smegmatis [Bansal 2017]
- 1.9 s-1 for cefoxitin (wild-type enzyme, pH 7.0, 25°C); Stenotrophomonas maltophilia [Garrity 2004]
- 1.92 s-1 for cefazolin (beta-lactamase D); Staphylococcus aureus [Zygmunt 1992]
- 1.95 s-1 for cephaloridine (beta-lactamase A); Staphylococcus aureus [Zygmunt 1992]
- 10 s-1 for amoxicillin (30°C, pH 7.0); Pseudomonas aeruginosa [Poirel 2005a]
- 10 s-1 for aztreonam (30°C, pH 7.0); Pseudomonas aeruginosa [Poirel 2005a]
- 10 s-1 for benzylpenicillin (in 0.01 M phosphate buffer (pH 7.0), at 25°C); Kluyvera ascorbata [Rodriguez 2007]
- 10 s-1 for cefepime (30°C, pH 7.0); Burkholderia cenocepacia [Poirel 2009]
- 10 s-1 for cefoxitin; Pseudomonas aeruginosa [Samuelsen 2008b]
- 10 s-1 for cefoxitin (pH 7.2, 25°C, recombinant enzyme); Klebsiella pneumoniae [Makena 2015]
- 10 s-1 for ceftazidime; Pseudomonas aeruginosa [Juan 2008]
- 10 s-1 for ceftazidime (VIM-13); Pseudomonas aeruginosa [Juan 2008]
- 10 s-1 for cefuroxime (30°C, pH 7.0); Pseudomonas aeruginosa [Poirel 2005a]
- 10 s-1 for cephaloridine (30°C, pH 7.0); Shewanella algae [Heritier 2004]
- 10 s-1 for cephalothin (mutant AmpC-B2-S287N); Escherichia coli [Mammeri 2009]
- 10 s-1 for cephalothin (pH 7.4, 22°C, wild-type enzyme SHV-1); synthetic construct [Drawz 2009]
- 10.22 s-1 for carbenicillin (pH 8.0, 30°C, recombinant wild-type enzyme); Mycolicibacterium smegmatis [Bansal 2017]
- 10.3 s-1 for ampicillin (in 30 mM sodium cacodylate buffer (pH 6.5) plus 0.05 mM ZnSO4); Chryseobacterium indologenes [Perilli 2006]
- 10.5 s-1 for benzylpenicillin (TEM-149 mutant T182M, pH 7.0, 25°C); Klebsiella aerogenes [Perilli 2008]
- 10.6 s-1 for ampicillin (D66Y mutant, pH 7.4, room temperature); Escherichia coli [Leonard 2008]
- 10.6 s-1 for meropenem (mutant D120N, pH 7.0, 25°C); Stenotrophomonas maltophilia [Garrity 2004]
- 10.9 s-1 for 3-nitrophenyl (2S)-2-hydroxy-3-phenylpropanoate (pH not specified in the publication, temperature not specified in the publication); Enterobacter cloacae [Pelto 2010]
- 10.92 s-1 for benzylpenicillin (in 30 mM sodium cacodylate buffer (pH 6.5) plus 0.05 mM ZnSO4); Chryseobacterium indologenes [Perilli 2006]
- 100 s-1 for aztreonam (beta-lactamases CTX-M-26); Klebsiella pneumoniae [Munday 2004]
- 100 s-1 for biapenem (V67A mutant, 30°C, pH 6.5); Aeromonas hydrophila [Bebrone 2008]
- 100 s-1 for biapenem (above, V67D mutant, 30°C, pH 6.5); Aeromonas hydrophila [Bebrone 2008]
- 100 s-1 for carbenicillin; Serratia fonticola [Peduzzi 1997]
- 100 s-1 for carbenicillin (pH 7.0, 25°C); Pseudomonas aeruginosa [Lassaux 2011]
- 100 s-1 for cefepime; Pseudomonas aeruginosa [Marchiaro 2007]
- 100 s-1 for Imipenem; Bacteroides fragilis, Pseudomonas aeruginosa [Toney 1997, Samuelsen 2008b]
- 100 s-1 for nitrocefin (30°C, pH 7.0); Pseudomonas aeruginosa [Girlich 2004]
- 100 s-1 for piperacillin; Bacteroides fragilis [Toney 1997]
- 100 s-1 for piperacillin (30°C, pH 7.5); Janthinobacterium lividum [Docquier 2004]
- 1000 s-1 for biapenem (K226Q mutant, 30°C, pH 6.5); Aeromonas hydrophila [Bebrone 2008]
- 1000 s-1 for Imipenem (K226Q mutant, 30°C, pH 6.5); Aeromonas hydrophila [Bebrone 2008]
- 1000 s-1 for Imipenem (V67A mutant, 30°C, pH 6.5); Aeromonas hydrophila [Bebrone 2008]
- 101 s-1 for cefotaxime (beta-lactamases CTX-M-25); Escherichia coli [Munday 2004]
- 1010 s-1 for benzylpenicillin; Escherichia coli [Brun 1994]
- 102 s-1 for cefpirome; Pseudomonas aeruginosa [Marchiaro 2007]
- 1020 s-1 for cefaloridine; Escherichia coli [Lin 1998]
- 1032 s-1 for doripenem (pH 7.2, 25°C, recombinant enzyme); Escherichia coli [Makena 2015]
- 1040 s-1 for ampicillin; Escherichia coli [Vakulenko 1999]
- 1040 s-1 for Imipenem; Enterobacter cloacae [Mariotte-Boyer 1996]
- 105 s-1 for Oxacillin; Serratia fonticola [Peduzzi 1997]
- 107 s-1 for cefotaxime (R276N mutant, 25°C); Escherichia coli [Perez-Llarena 2008]
- 107 s-1 for nitrocefin; Escherichia coli [Alba 2005]
- 1085 s-1 for ampicillin (pH and temperature not specified in the publication, wild-type enzyme); plasmid pBG66 [Brown 2009]
- 109 s-1 for meropenem (pH 7.0, 25°C); Serratia fonticola [Fonseca 2011]
- 1090 s-1 for ampicillin; Escherichia coli [Viadiu 1995]
- 1090 s-1 for nitrocefin; Bacillus licheniformis [Ellerby 1990]
- 11 s-1 for 3-([N-[(2Z)-2-(2-amino-1,3-thiazol-4-yl)-2-(methoxyimino)acetyl]glycyl]oxy)benzoic acid (GC1 beta-lactamase); Enterobacter cloacae [Kumar 2004]

References:
[Vakulenko 1999] Vakulenko, S.B.; Taibi-Tronche, P.; Toth, M.; Massova, I.; Lerner, S.A.; Mobashery, S. Effects on substrate profile by mutational substitutions at position 164 and 179 of the class A TEMpUC19beta-lactamase from Escherichia coli (1999), J. Biol. Chem., 274, 23052-23060.
[Lin 1998] Lin, S.; Thomas, M.; Shlaes, D.M.; Rudin, S.D.; Knox, J.R.; Anderson, V.; Bonomo, R.A. Kinetic analysis of an inhibitor-resistant variant of the OHIO-1 beta-lactamase, an SHV-family class A enzyme (1998), Biochem. J., 333, 395-400.
[Peduzzi 1997] Peduzzi, J.; Farzaneh, S.; Reynaud, A.; Barthelemy, M.; Labia, R. Characterization and amino acid sequence analysis of a new oxyimino cephalosporin-hydrolysing class A beta-lactamase from Serratia fonticolc CUV (1997), Biochim. Biophys. Acta, 1341, 58-70.
[Toney 1997] Toney, J.H.; Wu, J.K.; Overbye, K.M.; Thompson, C.M.; Pompliano, D.L. High-yield expression, purification, and characterization of active, soluble Bacteroides fragilis metallo-beta-lactamase, CcrA (1997), Protein Expr. Purif., 9, 355-362.
[Mariotte-Boyer 1996] Mariotte-Boyer, S.; Nicolas-Chanoine, M.H.; Labia, R. A kinetic study of NMC-A beta-lactamase, an Ambler class A carbapenemase also hydrolysing cephamycins (1996), FEMS Microbiol. Lett., 143, 29-33.
[Yang 1996] Yang, A.; Bush, K. Biochemical characterization of the carbapenem-hydrolyzing beta-lactamse AsbM1 from Aeromonas sobria AER 14M; a member of a novel subgroup of metallo-beta-lactamases (1996), FEMS Microbiol. Lett., 137, 193-200.
[Walsh 1996] Walsh, T.R.; Gamblin, S.; Emery, D.; McGowan, A.P.; Bennett, P.M. Enzyme kinetics and biochemical analysis of ImiS, the metallo-beta-lactamase from Aeromonas sobria 163a (1996), J. Antimicrob. Chemother., 37, 423-431.
[Viadiu 1995] Viadiu, H.; Osuna, J.; Fink, A.L.; Soberon, X. A new TEM beta-lactamase double mutant with broadened specificity reveals substrate-dependent functional interactions (1995), J. Biol. Chem., 270, 781-787.
[Brun 1994] Brun, T.; Peduzzi, J.; Canica, M.M.; Gerard, P.; Nevot, P.; Barthelemy, M.; Labia, R. Characterization and amino acid sequence of IRT-4, a novel TEM-type enzyme with a decreased susceptibility to beta-lactamase inhibitors (1994), FEMS Microbiol. Lett., 120, 111-118.
[Zygmunt 1992] Zygmunt, D.J.; Stratton, C.W.; Kernodle, D.S. Characterization of four beta-lactamases produced by Straphylococcus aureus (1992), Antimicrob. Agents Chemother., 36, 440-445.
[Ellerby 1990] Ellerby, L.M.; Escobar, W.A.; Fink, A.L.; Mitchinson, C.; Wells, J.A. The role of lysine-234 in beta-lactamase catalysis probed by site directed mutagenesis (1990), Biochemistry, 29, 5797-5806.
[Kumar 2004] Kumar, S.; Adediran, S.A.; Nukaga, M.; Pratt, R.F. Kinetics of turnover of cefotaxime by the Enterobacter cloacae P99 and GCl beta-lactamases: two free enzyme forms of the P99 beta-lactamase detected by a combination of pre- and post-steady state kinetics (2004), Biochemistry, 43, 2664-2672.
[Garrity 2004] Garrity, J.D.; Carenbauer, A.L.; Herron, L.R.; Crowder, M.W. Metal binding Asp-120 in metallo-beta-lactamase L1 from Stenotrophomonas maltophilia plays a crucial role in catalysis (2004), J. Biol. Chem., 279, 920-927.
[Heritier 2004] Heritier, C.; Poirel, L.; Nordmann, P. Genetic and biochemical characterization of a chromosome-encoded carbapenem-hydrolyzing ambler class D beta-lactamase from Shewanella algae (2004), Antimicrob. Agents Chemother., 48, 1670-1675.
[Girlich 2004] Girlich, D.; Naas, T.; Nordmann, P. Biochemical characterization of the naturally occurring oxacillinase OXA-50 of Pseudomonas aeruginosa (2004), Antimicrob. Agents Chemother., 48, 2043-2048.
[Doi 2004] Doi, Y.; Wachino, J.; Ishiguro, M.; Kurokawa, H.; Yamane, K.; Shibata, N.; Shibayama, K.; Yokoyama, K.; Kato, H.; Yagi, T.; Arakawa, Y. Inhibitor-sensitive AmpC beta-lactamase variant produced by an Escherichia coli clinical isolate resistant to oxyiminocephalosporins and cephamycins (2004), Antimicrob. Agents Chemother., 48, 2652-2658.
[Caporale 2004] Caporale, B.; Franceschini, N.; Perilli, M.; Segatore, B.; Rossolini, G.M.; Amicosante, G. Biochemical characterization of laboratory mutants of extended-spectrum beta-lactamase TEM-60 (2004), Antimicrob. Agents Chemother., 48, 3579-3582.
[Castanheira 2004] Castanheira, M.; Toleman, M.A.; Jones, R.N.; Schmidt, F.J.; Walsh, T.R. Molecular characterization of a beta-lactamase gene, blaGIM-1, encoding a new subclass of metallo-beta-lactamase (2004), Antimicrob. Agents Chemother., 48, 4654-4661.
[Docquier 2004] Docquier, J.D.; Lopizzo, T.; Liberatori, S.; Prenna, M.; Thaller, M.C.; Frere, J.M.; Rossolini, G.M. Biochemical characterization of the THIN-B metallo-beta-lactamase of Janthinobacterium lividum (2004), Antimicrob. Agents Chemother., 48, 4778-4783.
[Munday 2004] Munday, C.J.; Boyd, D.A.; Brenwald, N.; Miller, M.; Andrews, J.M.; Wise, R.; Mulvey, M.R.; Hawkey, P.M. Molecular and kinetic comparison of the novel extended-spectrum beta-lactamases CTX-M-25 and CTX-M-26 (2004), Antimicrob. Agents Chemother., 48, 4829-4834.
[Keith 2005] Keith, K.E.; Oyston, P.C.; Crossett, B.; Fairweather, N.F.; Titball, R.W.; Walsh, T.R.; Brown, K.A. Functional characterization of OXA-57, a class D beta-lactamase from Burkholderia pseudomallei (2005), Antimicrob. Agents Chemother., 49, 1639-1641.
[Poirel 2005a] Poirel, L.; Brinas, L.; Verlinde, A.; Ide, L.; Nordmann, P. BEL-1, a novel clavulanic acid-inhibited extended-spectrum beta-lactamase, and the class 1 integron In120 in Pseudomonas aeruginosa (2005), Antimicrob. Agents Chemother., 49, 3743-3748.
[Heritier 2005] Heritier, C.; Poirel, L.; Fournier, P.E.; Claverie, J.M.; Raoult, D.; Nordmann, P. Characterization of the naturally occurring oxacillinase of Acinetobacter baumannii (2005), Antimicrob. Agents Chemother., 49, 4174-4179.
[Bauvois 2005] Bauvois, C.; Ibuka, A.S.; Celso, A.; Alba, J.; Ishii, Y.; Frere, J.M.; Galleni, M. Kinetic properties of four plasmid-mediated AmpC beta-lactamases (2005), Antimicrob. Agents Chemother., 49, 4240-4246.
[Alba 2005] Alba, J.; Ishii, Y.; Thomson, K.; Moland, E.S.; Yamaguchi, K. Kinetics study of KPC-3, a plasmid-encoded class A carbapenem-hydrolyzing beta-lactamase (2005), Antimicrob. Agents Chemother., 49, 4760-4762.
[Voha 2006] Voha, C.; Docquier, J.D.; Rossolini, G.M.; Fosse, T. Genetic and biochemical characterization of FUS-1 (OXA-85), a narrow-spectrum class D beta-lactamase from Fusobacterium nucleatum subsp. polymorphum (2006), Antimicrob. Agents Chemother., 50, 2673-2679.
[Wang 2006] Wang, F.; Cassidy, C.; Sacchettini, J.C. Crystal structure and activity studies of the Mycobacterium tuberculosis beta-lactamase reveal its critical role in resistance to beta-lactam antibiotics (2006), Antimicrob. Agents Chemother., 50, 2762-2771.
[Power 2006] Power, P.; Galleni, M.; Ayala, J.A.; Gutkind, G. Biochemical and molecular characterization of three new variants of AmpC beta-lactamases from Morganella morganii (2006), Antimicrob. Agents Chemother., 50, 962-967.
[Mammeri 2006] Mammeri, H.; Poirel, L.; Nazik, H.; Nordmann, P. Cloning and functional characterization of the ambler class C beta-lactamase of Yersinia ruckeri (2006), FEMS Microbiol. Lett., 257, 57-62.
[Yamaguchi 2005] Yamaguchi, Y.; Kuroki, T.; Yasuzawa, H.; Higashi, T.; Jin, W.; Kawanami, A.; Yamagata, Y.; Arakawa, Y.; Goto, M.; Kurosaki, H. Probing the role of Asp-120(81) of metallo-beta-lactamase (IMP-1) by site-directed mutagenesis, kinetic studies, and X-ray crystallography (2005), J. Biol. Chem., 280, 20824-20832.
[Perilli 2006] Perilli, M.; Caporale, B.; Celenza, G.; Pellegrini, C.; Docquier, J.D.; Mezzatesta, M.; Rossolini, G.M.; Stefani, S.; Amicosante, G. Identification and characterization of a new metallo-beta-lactamase, IND-5, from a clinical isolate of Chryseobacterium indologenes (2006), Antimicrob. Agents Chemother., 51, 2988-2990.
[Meziane-Cherif 2008] Meziane-Cherif, D.; Lambert, T.; Dupechez, M.; Courvalin, P.; Galimand, M. Genetic and biochemical characterization of OXA-63, a new class D beta lactamase from Brachyspira pilosicoli BM4442 (2008), Antimicrob. Agents Chemother., 52, 1264-1268.
[Doi 2008] Doi, Y.; Poirel, L.; Paterson, D.L.; Nordmann, P. Characterization of a naturally occurring class D beta-lactamase from Achromobacter xylosoxidans (2008), Antimicrob. Agents Chemother., 52, 1952-1956.
[Marchiaro 2007] Marchiaro, P.; Tomatis, P.E.; Mussi, M.A.; Pasteran, F.; Viale, A.M; Limansky, A.S.; Vila, A.J. Biochemical characterization of metallo-beta-lactamase VIM-11 from a Pseudomonas aeruginosa clinical strain (2007), Antimicrob. Agents Chemother., 52, 2250-2252.
[Hugonnet 2007] Hugonnet, J.E.; Blanchard, J.S. Irreversible inhibition of the Mycobacterium tuberculosis beta-lactamase by clavulanate (2007), Biochemistry, 46, 11998-12004.
[Bae 2007] Bae, I.K.; Lee, Y-N.; Jeong, S.H.; Hong, S.G.; Lee, J.H.; Lee, S.H.; Kim, H.J.; Youn, H. Genetic and biochemical characterization of GES-5, an extended-spectrum class A beta-lactamase from Klebsiella pneumoniae (2007), Diagn. Microbiol. Infect. Dis., 58, 465-468.
[Michaux 2008] Michaux, C.; Massant, J.; Kerff, F.; Frere, J.M.; Docquier, J.D.; Vandenberghe, I.; Samyn, B.; Pierrard, A.; Feller, G.; Charlier, P.; Van Beeumen, J.; Wouters, J. Crystal structure of a cold-adapted class C beta-lactamase (2008), FEBS J., 275, 1687-1697.
[Rodriguez 2007] Rodriguez, M.M.; Power, P.; Bauvois, C.; Di Conza, J.; Ayala, J.A.; Galleni, M.; Gutkind, G. Characterisation of KLUA-9, a beta-lactamase from extended-spectrum cephalosporin-susceptible Kluyvera ascorbata, and genetic organisation of blaKLUA-9 (2007), Int. J. Antimicrob. Agents, 29, 332-337.
[Juan 2008] Juan, C.; Beceiro, A.; Gutiérrez, O.; Albertí, S.; Garau, M.; Pérez, J.L.; Bou, G.; Oliver, A. Characterization of the new metallo-beta-lactamase VIM-13 and its integron-borne gene from a Pseudomonas aeruginosa clinical isolate in Spain (2008), Antimicrob. Agents Chemother., 52, 3589-3596.
[Stoczko 2008] Stoczko, M.; Frere, J.; Rossolini, G.M.; Docquier, J. Functional diversity among metallo-beta -lactamases: characterization of the CAR-1 enzyme of Erwinia carotovora (2008), Antimicrob. Agents Chemother., 52, 2473-2479.
[Samuelsen 2008b] Samuelsen, O.; Castanheira, M.; Walsh, T.R.; Spencer, J. Kinetic characterization of VIM-7, a divergent member of the VIM metallo-beta -lactamase family (2008), Antimicrob. Agents Chemother., 52, 2905-2908.
[Sekiguchi 2008] Sekiguchi, J.; Morita, K.; Kitao, T.; Watanabe, N.; Okazaki, M.; Miyoshi-Akiyama, T.; Kanamori, M.; Kirikae, T. KHM-1, a novel plasmid-mediated metallo-beta -lactamase from a Citrobacter freundii clinical isolate (2008), Antimicrob. Agents Chemother., 52, 4194-4197.
[Perilli 2008] Perilli, M.; Celenza, G.; De Santis, F.; Pellegrini, C.; Forcella, C.; Rossolini, G.M.; Stefani, S.; Amicosante, G. E240V substitution increases catalytic efficiency toward ceftazidime in a new natural TEM-type extended-spectrum beta -lactamase, TEM-149, from Enterobacter aerogenes and Serratia marcescens clinical isolates (2008), Antimicrob. Agents Chemother., 52, 915-919.
[Mammeri 2009] Mammeri, H.; Galleni, M.; Nordmann, P. Role of the Ser-287-Asn replacement in the hydrolysis spectrum extension of AmpC beta -lactamases in Escherichia coli (2009), Antimicrob. Agents Chemother., 53, 323-326.
[Poirel 2009] Poirel, L.; Rodriguez-Martinez, J.; Plesiat, P.; Nordmann, P. Naturally occurring class A beta -lactamases from the Burkholderia cepacia complex (2009), Antimicrob. Agents Chemother., 53, 876-882.
[Leonard 2008] Leonard, D.A.; Hujer, A.M.; Smith, B.A.; Schneider, K.D.; Bethel, C.R.; Hujer, K.M.; Bonomo, R.A. The role of OXA-1 beta -lactamase Asp66 in the stabilization of the active-site carbamate group and in substrate turnover (2008), Biochem. J., 410, 455-462.
[Bebrone 2008] Bebrone, C.; Anne, C.; Kerff, F.; Garau, G.; De Vriendt, K.; Lantin, R.; Devreese, B.; Van Beeumen, J.; Dideberg, O.; Frere, J.; Galleni, M. Mutational analysis of the zinc- and substrate-binding sites in the CphA metallo-beta -lactamase from Aeromonas hydrophila (2008), Biochem. J., 414, 151-159.
[Perez-Llarena 2008] Perez-Llarena, F.J.; Cartelle, M.; Mallo, S.; Beceiro, A.; Perez, A.; Villanueva, R.; Romero, A.; Bonnet, R.; Bou, G. Structure-function studies of arginine at position 276 in CTX-M beta -lactamases (2008), J. Antimicrob. Chemother., 61, 792-797.
[De Luca 2010] De Luca, F.; Giraud-Morin, C.; Rossolini, G.M.; Docquier, J.D.; Fosse, T. Genetic and biochemical characterization of TRU-1, the endogenous class C beta-lactamase from Aeromonas enteropelogenes (2010), Antimicrob. Agents Chemother., 54, 1547-1554.
[Doublet 2010] Doublet, B.; Robin, F.; Casin, I.; Fabre, L.; Le Fleche, A.; Bonnet, R.; Weill, F.X. Molecular and biochemical characterization of the natural chromosome-encoded class A beta-lactamase from Pseudomonas luteola (2010), Antimicrob. Agents Chemother., 54, 45-51.
[Baurin 2009] Baurin, S.; Vercheval, L.; Bouillenne, F.; Falzone, C.; Brans, A.; Jacquamet, L.; Ferrer, J.L.; Sauvage, E.; Dehareng, D.; Frere, J.M.; Charlier, P.; Galleni, M.; Kerff, F. Critical role of tryptophan 154 for the activity and stability of class D beta-lactamases (2009), Biochemistry, 48, 11252-11263.
[Drawz 2009] Drawz, S.M.; Bethel, C.R.; Hujer, K.M.; Hurless, K.N.; Distler, A.M.; Caselli, E.; Prati, F.; Bonomo, R.A. The role of a second-shell residue in modifying substrate and inhibitor interactions in the SHV beta-lactamase: a study of ambler position Asn276 (2009), Biochemistry, 48, 4557-4566.
[Ganta 2009] Ganta, S.R.; Perumal, S.; Pagadala, S.R.; Samuelsen, O.; Spencer, J.; Pratt, R.F.; Buynak, J.D. Approaches to the simultaneous inactivation of metallo- and serine-beta-lactamases (2009), Bioorg. Med. Chem. Lett., 19, 1618-1622.
[Docquier 2009] Docquier, J.D.; Calderone, V.; De Luca, F.; Benvenuti, M.; Giuliani, F.; Bellucci, L.; Tafi, A.; Nordmann, P.; Botta, M.; Rossolini, G.M.; Mangani, S. Crystal structure of the OXA-48 beta-lactamase reveals mechanistic diversity among class D carbapenemases (2009), Chem. Biol., 16, 540-547.
[Brown 2009] Brown, N.G.; Shanker, S.; Prasad, B.V.; Palzkill, T. Structural and biochemical evidence that a TEM-1 beta-lactamase N170G active site mutant acts via substrate-assisted catalysis (2009), J. Biol. Chem., 284, 33703-33712.
[De Wals 2009] De Wals, P.Y.; Doucet, N.; Pelletier, J.N. High tolerance to simultaneous active-site mutations in TEM-1 beta-lactamase: Distinct mutational paths provide more generalized beta-lactam recognition (2009), Protein Sci., 18, 147-160.
[Lassaux 2011] Lassaux, P.; Traore, D.A.; Loisel, E.; Favier, A.; Docquier, J.D.; Sohier, J.S.; Laurent, C.; Bebrone, C.; Frere, J.M.; Ferrer, J.L.; Galleni, M. Biochemical and structural characterization of the subclass B1 metallo-beta-lactamase VIM-4 (2011), Antimicrob. Agents Chemother., 55, 1248-1255.
[Borgianni 2011] Borgianni, L.; Prandi, S.; Salden, L.; Santella, G.; Hanson, N.D.; Rossolini, G.M.; Docquier, J.D. Genetic context and biochemical characterization of the IMP-18 metallo-beta-lactamase identified in a Pseudomonas aeruginosa isolate from the United States (2011), Antimicrob. Agents Chemother., 55, 140-145.
[Santella 2011] Santella, G.; Docquier, J.D.; Gutkind, G.; Rossolini, G.M.; Radice, M. Purification and biochemical characterization of IMP-13 metallo-beta-lactamase (2011), Antimicrob. Agents Chemother., 55, 399-401.
[Fonseca 2011] Fonseca, F.; Arthur, C.J.; Bromley, E.H.; Samyn, B.; Moerman, P.; Saavedra, M.J.; Correia, A.; Spencer, J. Biochemical characterization of Sfh-I, a subclass B2 metallo-beta-lactamase from Serratia fonticola UTAD54 (2011), Antimicrob. Agents Chemother., 55, 5392-5395.
[Lee 2011] Lee, K.; Yum, J.H.; Yong, D.; Jeong, S.H.; Rossolini, G.M.; Docquier, J.D.; Chong, Y. Biochemical characterization of the TEM-107 extended-spectrum beta-lactamase in a Klebsiella pneumoniae isolate from South Korea (2011), Antimicrob. Agents Chemother., 55, 5930-5932.
[El Salabi 2012] El Salabi, A.; Borra, P.S.; Toleman, M.A.; Samuelsen, O.; Walsh, T.R. Genetic and biochemical characterization of a novel metallo-beta-lactamase, TMB-1, from an Achromobacter xylosoxidans strain isolated in Tripoli, Libya (2012), Antimicrob. Agents Chemother., 56, 2241-2245.
[Bonnin 2012] Bonnin, R.A.; Ocampo-Sosa, A.A.; Poirel, L.; Guet-Revillet, H.; Nordmann, P. Biochemical and genetic characterization of carbapenem-hydrolyzing beta-lactamase OXA-229 from Acinetobacter bereziniae (2012), Antimicrob. Agents Chemother., 56, 3923-3927.
[Pelto 2010] Pelto, R.B.; Pratt, R.F. Serendipitous discovery of alpha-hydroxyalkyl esters as beta-lactamase substrates (2010), Biochemistry, 49, 10496-10506.
[Adediran 2010] Adediran, S.; Cabaret, D.; Lohier, J.; Wakselman, M.; Pratt, R. Substituted aryl malonamates as new serine beta-lactamase substrates: structure-activity studies (2010), Bioorg. Med. Chem., 18, 282-291.
[Makena 2015] Makena, A.; Brem, J.; Pfeffer, I.; Geffen, R.E.; Wilkins, S.E.; Tarhonskaya, H.; Flashman, E.; Phee, L.M.; Wareham, D.W.; Schofield, C.J. Biochemical characterization of New Delhi metallo-beta-lactamase variants reveals differences in protein stability (2015), J. Antimicrob. Chemother., 70, 463-469.
[Kristiansen 2015] Kristiansen, A.; Grgic, M.; Altermark, B.; Leiros, I. Properties and distribution of a metallo-beta-lactamase (ALI-1) from the fish pathogen Aliivibrio salmonicida LFI1238 (2015), J. Antimicrob. Chemother., 70, 766-772.
[Kumar 2018] Kumar, G.; Biswal, S.; Nathan, S.; Ghosh, A.S. Glutamate residues at positions 162 and 164 influence the beta-lactamase activity of SHV-14 obtained from Klebsiella pneumoniae (2018), FEMS Microbiol. Lett., 365, fnx259 .
[Bansal 2017] Bansal, A.; Kar, D.; Pandey, S.D.; Matcha, A.; Kumar, N.G.; Nathan, S.; Ghosh, A.S. A tyrosine residue along with a glutamic acid of the omega-like loop governs the beta-lactamase activity of MSMEG_4455 in Mycobacterium smegmatis (2017), Protein J., 36, 220-227 .